Protein: ABL1 (ABL proto-oncogene 1, non-receptor tyrosine kinase)
Species: Homo sapiens
Database: PhosphoSitePlus regulatory sites
Protein type: EC 2.7.10.2; KINASE; Kinase, protein; Oncoprotein; Protein kinase, TK; Protein kinase, tyrosine (non-receptor)
UniProt: P00519

Modified sites with a known effect (18):
- S69 phosphorylation: SEAARWNsKENLLAG | function: protein conformation | note: role in autoinhibition of enzyme | PMID 16543148
- Y70 phosphorylation: PNLFVALyDFVASGD | domain SH3_1 | function: activity, induced; molecular association, regulation; enzymatic activity, induced | protein binding: Abi-1 (disrupted) | PMID 16912036; 18775435
- Y139 phosphorylation: VSRNAAEyLLSSGIN | domain SH2 | function: enzymatic activity, induced | note: SH2 and catalytic domains of Fes and Abl interact with ligand, stimulating kinase activity. | PMID 18775312
- T197 phosphorylation: VYHYRINtASDGKLY | domain SH2 | function: enzymatic activity, inhibited | process: apoptosis, inhibited | PMID 23852372
- Y226 phosphorylation: KRNKPTVyGVSPNYD | function: enzymatic activity, induced | process: cell cycle regulation; cell differentiation, altered; carcinogenesis, inhibited; cell growth, inhibited; cell motility, induced | PMID 20228840; 26473374; 35569509
- Y232 phosphorylation: VYGVSPNyDKWEMER | function: intracellular localization; protein conformation | PMID 21347248
- Y245 phosphorylation: KRNKPTVyGVSPNYD | function: molecular association, regulation | process: autophagy, inhibited | protein binding: BAP37 (induced) | note: mitophagy inhibited;  induces oxidative stress injury | PMID 36406767
- Y253 phosphorylation: HKLGGGQyGEVYEGV | domain PK_Tyr_Ser-Thr | function: intracellular localization; protein conformation; enzymatic activity, induced | PMID 18775312; 21347248
- Y257 phosphorylation: GGQYGEVyEGVWKKY | domain PK_Tyr_Ser-Thr | function: intracellular localization; protein conformation | PMID 21347248
- Y312 phosphorylation: CTREPPFyIITEFMT | domain PK_Tyr_Ser-Thr | function: enzymatic activity, induced | note: SH2 and catalytic domains of Fes and Abl interact with ligand, stimulating kinase activity. | PMID 18775312
- Y393 phosphorylation: RLMTGDTyTAHAGAK | domain PK_Tyr_Ser-Thr | function: enzymatic activity, induced | process: cell cycle regulation; carcinogenesis, inhibited; apoptosis, induced; cell growth, inhibited; cell growth, altered | PMID 35569509; 36079767; 8441409
- Y412 phosphorylation: RLMTGDTyTAHAGAK | domain PK_Tyr_Ser-Thr | function: enzymatic activity, induced | process: apoptosis, induced; transcription, altered | PMID 11781820; 22975324
- S446 phosphorylation: PYPGIDLsQVYELLE | domain PK_Tyr_Ser-Thr | function: enzymatic activity, induced | PMID 9168116
- Y488 phosphorylation: EGCPEKVyELMRACW | domain PK_Tyr_Ser-Thr | function: molecular association, regulation; phosphorylation | process: apoptosis, inhibited | protein binding: MIG-6 (disrupted) | note: inhibits Mig6-dependent proapoptotic activation, inhibits Abl phosphorylation | PMID 22975324
- S618 phosphorylation: APTPPKRsSSFREMD | function: molecular association, regulation; phosphorylation; enzymatic activity, induced | protein binding: Abi-2 (disrupted) | note: interaction in vitro and in vivo;  phosphorylation of this site enhances the association and phosphorylation of the Abl substrate, Crk. | PMID 18161990
- S619 phosphorylation: PTPPKRSsSFREMDG | function: molecular association, regulation; phosphorylation; enzymatic activity, induced | protein binding: Abi-2 (disrupted) | note: interaction in vitro and in vivo;  phosphorylation of this site enhances the association and phosphorylation of the Abl substrate, Crk. | PMID 18161990
- K711 acetylation: EGGGSSSkRFLRSCS | function: intracellular localization | process: cell differentiation, induced | PMID 16648821
- T735 phosphorylation: DTEWRSVtLPRDLQS | function: molecular association, regulation; intracellular localization; enzymatic activity, induced | process: apoptosis, induced; apoptosis, inhibited | protein binding: 14-3-3 beta (induced); 14-3-3 beta (disrupted) | PMID 15696159; 16888623; 18794806; 19643477
